(4R)-2-(6-hydroxy-1,3-benzothiazol-2-yl)-4,5-dihydro-1,3-thiazole-4-carboxylate (cpd32436) in ModelSEED biochemistry

formula C11H7N2O3S2, charge -1, mass 279.308; SMILES O=C([O-])[C@@H]1CSC(c2nc3ccc(O)cc3s2)=N1; InChIKey BJGNCJDXODQBOB-ZETCQYMHSA-M

Synonyms: (R)-4,5-dihydro-2-(6-hydroxy-1,3-benzothiazol-2-yl)thiazole-4-carboxylate; L-2-(4-hydroxybenzothiazol-2-yl)-2-thiazoline acid; L-Photinus luciferin(1-); L-firefly luciferin; L-firefly luciferin(1-); L-photinus luciferin; firefly L-luciferin

MetaCyc CPD-20206; ChEBI 138329

Formed in:
- L-Cysteine + Acceptor + 2-cyano-6-hydroxybenzothiazole <=> NH3 + Donor-H2 + (4R)-2-(6-hydroxy-1,3-benzothiazol-2-yl)-4,5-dihydro-1,3-thiazole-4-carboxylate (rxn41188)
- PPi + (L-firefly luciferyl)adenylate => ATP + H+ + (4R)-2-(6-hydroxy-1,3-benzothiazol-2-yl)-4,5-dihydro-1,3-thiazole-4-carboxylate (rxn41612)
- L-Cysteine + 4 Acceptor + 2-amino-3-[(2,5-dihydroxyphenyl)sulfanyl]propanoate <=> H2O + CO2 + H+ + 4 Donor-H2 + (4R)-2-(6-hydroxy-1,3-benzothiazol-2-yl)-4,5-dihydro-1,3-thiazole-4-carboxylate (rxn44680)
Consumed in:
- ATP + CoA + (4R)-2-(6-hydroxy-1,3-benzothiazol-2-yl)-4,5-dihydro-1,3-thiazole-4-carboxylate <=> PPi + AMP + L-firefly luciferyl-CoA (rxn43874, EC 6.2.1.52)
- 3-phosphoadenylylsulfate + (4R)-2-(6-hydroxy-1,3-benzothiazol-2-yl)-4,5-dihydro-1,3-thiazole-4-carboxylate <=> Adenosine 3-5-bisphosphate + H+ + firefly L-sulfoluciferin (rxn54642)